Curated chemical-gene interactions, Comparative Toxicogenomics Database
Organism: Homo sapiens

The compound results in decreased activity of protein:
- ABCB11 (PMID 23956101)
- CYP3A4 (PMID 32941854)

The compound results in decreased expression of mRNA:
- CYP3A4 (PMID 32941854)

Compound: iloperidone (MeSH C081732)
